Purine nucleoside salvage in Xanthomonas campestris pv. campestris (strain ATCC 33913 / DSM 3586 / NCPPB 528 / LMG 568 / P 25)

Class: Purine metabolism

Member: Probable S-methyl-5'-thioinosine phosphorylase, gene XCC1285, UniProt Q8PB40, EC 2.4.2.44
  S-methyl-5'-thioinosine + phosphate => 5-(methylsulfanyl)-alpha-D-ribose 1-phosphate + hypoxanthine [RHEA:30643]
  Function: Catalyzes the phosphorolytic cleavage of S-methyl-5'-thioinosine (MTI) to hypoxanthine and 5-methylthioribose-1-phosphate. Involved in the breakdown of S-methyl-5'-thioadenosine (MTA), a major by-product of polyamine biosynthesis. Catabolism of (MTA) occurs via deamination to MTI and phosphorolysis to hypoxanthine.
  Evidence for the pathway: by sequence model
